Ortholog: cag pathogenicity island protein 13
KEGG ortholog K12098
Symbol: cag13

## Pathways
  Epithelial cell signaling in Helicobacter pylori infection (map05120)

## Modules
  Helicobacter pylori pathogenicity signature, cagA pathogenicity island (M00564)

## Functional classification
  KEGG Orthology (KO) > Brite Hierarchies > Protein families: signaling and cellular processes > Secretion system
  Secretion system > Type IV secretion system > Cag pathogenicity island (PAI) protein

## Cross-references
  TC: 3.A.7.12.1

## References
  Kutter S et al. Protein subassemblies of the Helicobacter pylori Cag type IV secretion system revealed by localization and interaction studies. J Bacteriol 190:2161-71 (2008) doi:10.1128/JB.01341-07
  Fischer W et al. Systematic mutagenesis of the Helicobacter pylori cag pathogenicity island: essential genes for CagA translocation in host cells and induction of interleukin-8. Mol Microbiol 42:1337-48 (2001) doi:10.1046/j.1365-2958.2001.02714.x
